Relations of Homo sapiens TLR5 in Comparative Toxicogenomics Database, through Pathway Commons
Pathway Commons computed the links between genes from records about chemicals. Many just mean that two genes share a chemical or a treatment in the cited papers.

TLR5 changes the state of IL12B; IL1B [PMID 24035785]; IL6 [PMID 24035785]; TNF [PMID 24035785].
TLR5 has its expression controlled by TGFB1 [PMID 30165855].
TLR5 is affected by 17beta-estradiol [PMID 30165855]; Arsenic [PMID 27838757, 32525701]; CGP 52608 [PMID 28238834]; N(alpha)-methyl-L-tryptophan [PMID 31054353]; aripiprazole [PMID 31476115]; benzene [PMID 33064461]; benzo[a]pyrene [PMID 20064835, 27901495]; benzo[e]pyrene [PMID 30157460]; metformin [PMID 29309887]; methapyrilene [PMID 30157460]; nickel atom [PMID 23195993, 24768652, 25583101]; ozone [PMID 26342085, 31476115, 33026818]; paclitaxel [PMID 29309887]; parthenolide [PMID 16921510]; progesterone [PMID 17701593, 21540246]; silicon dioxide [PMID 25895662]; trichostatin A [PMID 24935251]; valproic acid [PMID 23179753]; zoledronic acid [PMID 24714768].
TLR5 is in a complex with RORA.